UMP biosynthesis via salvage pathway in Shewanella baltica (strain OS185)

Class: Pyrimidine metabolism

Sub-pathway: UMP from uracil
Step 1 of 1: Uracil phosphoribosyltransferase, gene upp (Shew185_1731), UniProt A6WM35, EC 2.4.2.9
  UMP + diphosphate = 5-phospho-alpha-D-ribose 1-diphosphate + uracil [RHEA:13017]
  Cofactors: Mg(2+)
  Regulation: Allosterically activated by GTP.
  Evidence for the pathway: by sequence model

Sub-pathway: UMP from uridine
Step 1 of 1: Uridine kinase, gene udk (Shew185_2456), UniProt A6WP54, EC 2.7.1.48
  uridine + ATP = UMP + ADP + H(+) [RHEA:16825]
  cytidine + ATP = CMP + ADP + H(+) [RHEA:24674]
  Location: Cytoplasm
  Evidence for the pathway: by sequence model
